Reaction: alpha-lactose + FAD = 3'-ketolactose + FADH2 + 2 H(+)
Mass and charge balanced.

The same reaction in each source database:
- ModelSEED: FAD + LACT = FADH2 + 3-Ketolactose

Names: Lactose:(acceptor) 3-oxidoreductase; glucoside 3-dehydrogenase (acceptor)
EC numbers: 1.1.99.13 (glucoside 3-dehydrogenase (acceptor))
Source identifiers: ModelSEED rxn01229
MetaNetX MNXR134280
